Target: FAM20A
Organism: Homo sapiens
Identifier: Q96MK3
Protein name: Pseudokinase FAM20A

Regulation collected from pathway and interaction resources:
TP73 (Tumor protein p73) regulates transcription of FAM20A [HTRIdb; PMID 21245298]
Binding partners, no direction known: FAM20C [HINT, IntAct; PMID 25789606, 29572475]

Intercellular roles and location: ecm, ecm regulator, extracellular, intracellular, secreted